MNXR158226: Histidinol dehydrogenase step (Histidinal forming)

Reaction: L-histidinal (MNXM1093182) + NADH (MNXM10) = L-histidinol (MNXM1281) + NAD(+) (MNXM8)
Not balanced or not checked.

The same reaction in each source database:
- BiGG HISTDa (Histidinol dehydrogenase step (Histidinal forming)): H+ + Nicotinamide adenine dinucleotide - reduced + L-histidinal = L-Histidinol + Nicotinamide adenine dinucleotide
